ATAD3A: innate immunity interactions
Curated in InnateDB. Organism: Homo sapiens.

- RNF2 interacts with ATAD3A (physical association). anti bait coimmunoprecipitation, epithelial cell, prostate gland, PMID 24457600; affinity chromatography technology, PMID 24457600
- SUZ12 interacts with ATAD3A (physical association). anti bait coimmunoprecipitation, epithelial cell, prostate gland, PMID 24457600; affinity chromatography technology, PMID 24457600
- Ubiquitination reaction involving ATAD3A and UBB (ubiquitination reaction). ubiquitinase assay, T cell, T-lymphocyte cell line, PMID 24816145